Type: synthetic organic, approved drug

Targets:
- inosine monophosphate dehydrogenase 1 [IMPDH1] (inhibitor, inhibition; human; PMID 18609073, 14529546)
- inosine monophosphate dehydrogenase 2 [IMPDH2] (inhibitor, inhibition; human; PMID 18609073, 14529546)

Ligand: thioguanine